NrdR regulon
Oceanobacillus iheyensis HTE831, RegPrecise 3

Biological process: Deoxyribonucleotide biosynthesis
Effector: Deoxyribonucleotides
Regulator family: NrdR
Regulator locus tag: OB2158
Regulog: NrdR - Bacillales
Regulator type: Transcription factor
Regulation mode: repressor
Size: 3 genes in 1 operons
Method: comparative genomics reconstruction; positions are relative to the first gene's start codon

Regulated operons:
Operon nrdA-OB3088-nrdB
  Sites: ATACAAGATATAGAAA at -342 (score 4.7); ATACTATATATTGTGT at -310 (score 5.9)
  nrdA (OB3089): Ribonucleotide reductase of class Ia (aerobic), alpha subunit (EC 1.17.4.1)
  OB3088: Flavodoxin
  nrdB (OB3087): Ribonucleotide reductase of class Ia (aerobic), beta subunit (EC 1.17.4.1)
